Pathway figure: Wnt/Beta-Catenin Pathway
Paper: Rectal Cancer: Exploring Predictive Biomarkers Through Molecular Pathways Involved in Carcinogenesis. Sheila Martins, et al. Biology (Basel). 2024 Dec;13(12). PMC11673418, F7
Candidate Homo sapiens genes, from OCR of the figure and alias matching: LRP5, LRP6, APC, CTNNB1

Caption: Wnt/β-Catenin Pathway. When the WNT ligands bind to the LRP5/6 and FZD (left), the phosphorylation and degradation of β-catenin are inhibited, and then β-catenin accumulates and translocates to the nucleus, where it partners with TCF to activate Wnt-responsive genes. In the absence of WNT ligands (right), cytoplasmic β-catenin forms a complex with several proteins, leading to proteasomal degradation. As a result, β-catenin levels remain low in the cytoplasm, inhibiting target gene transcription. Parts of the figure were drawn using Servier Medical Art licensed under a Creative Commons Attribution 3.0 Unported License
